Curated chemical-gene interactions, Comparative Toxicogenomics Database
Organism: Cricetulus griseus

The compound binds to protein:
- GSTP1, LGALS1, PRDX1 (PMID 12519079)

The compound results in increased expression of mRNA:
- LGALS1 (PMID 12519079)

Compound: oxophenylarsine (MeSH C029341)
